Pathway: AMP biosynthesis via salvage pathway
Organism: Salmonella typhi

Class: Purine metabolism

Sub-pathway: AMP from ADP
Step 1 of 1: Adenylate kinase, gene adk (STY0532), UniProt P0A1V5, EC 2.7.4.3
  AMP + ATP = 2 ADP [RHEA:12973]
  Location: Cytoplasm
  Function: Catalyzes the reversible transfer of the terminal phosphate group between ATP and AMP. Plays an important role in cellular energy homeostasis and in adenine nucleotide metabolism.
  Evidence for the pathway: by sequence model

Sub-pathway: AMP from adenine
Step 1 of 1: Adenine phosphoribosyltransferase, gene apt (STY0527), UniProt Q8Z8T4, EC 2.4.2.7
  AMP + diphosphate = 5-phospho-alpha-D-ribose 1-diphosphate + adenine [RHEA:16609]
  Location: Cytoplasm
  Evidence for the pathway: by sequence model
